# PC2 complex

Organism: Homo sapiens

## Subunits
Mediator of RNA polymerase II transcription subunit 10 (MED10, UniProt Q9BTT4). Component of the Mediator complex, a coactivator involved in the regulated transcription of nearly all RNA polymerase II-dependent genes. Mediator functions as a bridge to convey information from gene-specific regulatory proteins to the basal RNA polymerase II transcription machinery. Mediator is recruited to promoters by direct interactions with regulatory proteins and serves as a scaffold for the assembly of a functional preinitiation complex with RNA polymerase II and the general transcription factors.
Mediator of RNA polymerase II transcription subunit 14 (MED14, UniProt O60244). Component of the Mediator complex, a coactivator involved in the regulated transcription of nearly all RNA polymerase II-dependent genes. Mediator functions as a bridge to convey information from gene-specific regulatory proteins to the basal RNA polymerase II transcription machinery. Mediator is recruited to promoters by direct interactions with regulatory proteins and serves as a scaffold for the assembly of a functional preinitiation complex with RNA polymerase II and the general transcription factors.
Mediator of RNA polymerase II transcription subunit 16 (MED16, UniProt Q9Y2X0). Component of the Mediator complex, a coactivator involved in the regulated transcription of nearly all RNA polymerase II-dependent genes. Mediator functions as a bridge to convey information from gene-specific regulatory proteins to the basal RNA polymerase II transcription machinery. Mediator is recruited to promoters by direct interactions with regulatory proteins and serves as a scaffold for the assembly of a functional preinitiation complex with RNA polymerase II and the general transcription factors.
Mediator of RNA polymerase II transcription subunit 17 (MED17, UniProt Q9NVC6). Component of the Mediator complex, a coactivator involved in the regulated transcription of nearly all RNA polymerase II-dependent genes. Mediator functions as a bridge to convey information from gene-specific regulatory proteins to the basal RNA polymerase II transcription machinery. Mediator is recruited to promoters by direct interactions with regulatory proteins and serves as a scaffold for the assembly of a functional preinitiation complex with RNA polymerase II and the general transcription factors.
Mediator of RNA polymerase II transcription subunit 20 (MED20, UniProt Q9H944). Component of the Mediator complex, a coactivator involved in the regulated transcription of nearly all RNA polymerase II-dependent genes. Mediator functions as a bridge to convey information from gene-specific regulatory proteins to the basal RNA polymerase II transcription machinery. Mediator is recruited to promoters by direct interactions with regulatory proteins and serves as a scaffold for the assembly of a functional preinitiation complex with RNA polymerase II and the general transcription factors.
Mediator of RNA polymerase II transcription subunit 21 (MED21, UniProt Q13503). Component of the Mediator complex, a coactivator involved in the regulated transcription of nearly all RNA polymerase II-dependent genes. Mediator functions as a bridge to convey information from gene-specific regulatory proteins to the basal RNA polymerase II transcription machinery. Mediator is recruited to promoters by direct interactions with regulatory proteins and serves as a scaffold for the assembly of a functional preinitiation complex with RNA polymerase II and the general transcription factors.
Mediator of RNA polymerase II transcription subunit 24 (MED24, UniProt O75448). Component of the Mediator complex, a coactivator involved in the regulated transcription of nearly all RNA polymerase II-dependent genes. Mediator functions as a bridge to convey information from gene-specific regulatory proteins to the basal RNA polymerase II transcription machinery. Mediator is recruited to promoters by direct interactions with regulatory proteins and serves as a scaffold for the assembly of a functional preinitiation complex with RNA polymerase II and the general transcription factors.
Mediator of RNA polymerase II transcription subunit 27 (MED27, UniProt Q6P2C8). Component of the Mediator complex, a coactivator involved in the regulated transcription of nearly all RNA polymerase II-dependent genes. Mediator functions as a bridge to convey information from gene-specific regulatory proteins to the basal RNA polymerase II transcription machinery. Mediator is recruited to promoters by direct interactions with regulatory proteins and serves as a scaffold for the assembly of a functional preinitiation complex with RNA polymerase II and the general transcription factors.
Mediator of RNA polymerase II transcription subunit 31 (MED31, UniProt Q9Y3C7). Component of the Mediator complex, a coactivator involved in the regulated transcription of nearly all RNA polymerase II-dependent genes. Mediator functions as a bridge to convey information from gene-specific regulatory proteins to the basal RNA polymerase II transcription machinery. Mediator is recruited to promoters by direct interactions with regulatory proteins and serves as a scaffold for the assembly of a functional preinitiation complex with RNA polymerase II and the general transcription factors.
Mediator of RNA polymerase II transcription subunit 6 (MED6, UniProt O75586). Component of the Mediator complex, a coactivator involved in the regulated transcription of nearly all RNA polymerase II-dependent genes. Mediator functions as a bridge to convey information from gene-specific regulatory proteins to the basal RNA polymerase II transcription machinery. Mediator is recruited to promoters by direct interactions with regulatory proteins and serves as a scaffold for the assembly of a functional preinitiation complex with RNA polymerase II and the general transcription factors.
Mediator of RNA polymerase II transcription subunit 7 (MED7, UniProt O43513). Component of the Mediator complex, a coactivator involved in the regulated transcription of nearly all RNA polymerase II-dependent genes. Mediator functions as a bridge to convey information from gene-specific regulatory proteins to the basal RNA polymerase II transcription machinery. Mediator is recruited to promoters by direct interactions with regulatory proteins and serves as a scaffold for the assembly of a functional preinitiation complex with RNA polymerase II and the general transcription factors.
Thyroid hormone receptor-associated protein 3 (THRAP3, UniProt Q9Y2W1). Involved in pre-mRNA splicing. Remains associated with spliced mRNA after splicing which probably involves interactions with the exon junction complex (EJC). Can trigger mRNA decay which seems to be independent of nonsense-mediated decay involving premature stop codons (PTC) recognition. May be involved in nuclear mRNA decay. Involved in regulation of signal-induced alternative splicing. During splicing of PTPRC/CD45 is proposed to sequester phosphorylated SFPQ from PTPRC/CD45 pre-mRNA in resting T-cells. Involved in cyclin-D1/CCND1 mRNA stability probably by acting as component of the SNARP complex which associates with both the 3'end of the CCND1 gene and its mRNA. Involved in response to DNA damage. Is excluced from DNA damage sites in a manner that parallels transcription inhibition; the function may involve the SNARP complex. Initially thought to play a role in transcriptional coactivation through its association with the TRAP complex; however, it is not regarded as a stable Mediator complex subunit. Cooperatively with HELZ2, enhances the transcriptional activation mediated by PPARG, maybe through the stabilization of the PPARG binding to DNA in presence of ligand. May play a role in the terminal stage of adipocyte differentiation. Plays a role in the positive regulation of the circadian clock. Acts as a coactivator of the CLOCK-ARNTL/BMAL1 heterodimer and promotes its transcriptional activator activity and binding to circadian target genes (PubMed:24043798).